A biosynthetic gene cluster
Organism: Avibacterium paragallinarum (NCBI taxon 728)
Biosynthetic class: saccharide
Locus: FJ965542.1
Annotation: completeness unknown, quality questionable.

Genes, in cluster order
- ccbE (ACY25512.1): CcbE
- ccbF1 (ACY25513.1): CcbF1. predicted role: biosynthetic, additional; domains Glycos_transf_2
- ccbF2 (ACY25514.1): CcbF2
- ACY25515.1: transposase
- ccbC (ACY25516.1): CcbC. predicted role: biosynthetic, additional
- ccbB (ACY25517.1): CcbB. predicted role: biosynthetic, additional; domains Glycos_transf_2

References: PMID 20362405

This cluster makes capsular polysaccharide (MIBiG BGC0000756).

Compounds
- capsular polysaccharide